Pyrin inflammasome
Type: complex
Organism: Homo sapiens
Identifier: SIGNOR-C226
Members: MEFV, CASP1, PYCARD

Targets:
- Pyrin inflammasome (complex) up-regulates the activity of Caspase 1 complex (complex) by cleavage. PMID 30288079